Type: protein
Organism: Homo sapiens

Targets:
1. [this protein] up-regulates RUNX2 (indirect). PMID 20551513
2. [this protein] down-regulates the activity of MEK1/2 (protein family) (indirect). PMID 12839928
3. [this protein] up-regulates ATF2 by phosphorylation. PMID 10085140
4. [this protein] up-regulates HBP1 by phosphorylation at Ser402. PMID 14612426
5. [this protein] up-regulates KRT8 by phosphorylation at Ser74. PMID 11788583
6. [this protein] up-regulates the activity of [this protein] by phosphorylation at Thr180. PMID 26976637
7. [this protein] up-regulates MAPKAPK5 by phosphorylation at Thr182. PMID 9628874
8. [this protein] up-regulates the activity of MEF2A by phosphorylation. PMID 10330143
9. [this protein] up-regulates the activity of MEF2C by phosphorylation. PMID 10330143
10. [this protein] up-regulates the activity of PIAS2 by phosphorylation at Ser113, Ser116. PMID 16713578
11. [this protein] up-regulates RPS6KA5 by phosphorylation at Ser360, Thr581, Thr700. PMID 9687510
12. [this protein] up-regulates TCF3 by phosphorylation at Ser139. PMID 15719023
13. [this protein] up-regulates TP53 by phosphorylation. PMID 17254968
14. [this protein] up-regulates TWIST1 by phosphorylation at Ser68. PMID 21502402
15. [this protein] destabilizes CCND3 by phosphorylation at Thr283. PMID 15326477
16. [this protein] down-regulates EGFR by phosphorylation. PMID 16932740
17. [this protein] down-regulates the activity of [this protein] by phosphorylation at Ser261, Ser243. PMID 26976637
18. [this protein] down-regulates the activity of MAPT by phosphorylation. PMID 9199504
19. [this protein] down-regulates SMAD2 by phosphorylation. PMID 20820849
20. [this protein] down-regulates the activity of TP53BP1 by phosphorylation at Thr1609. PMID 24703952
21. [this protein] acts, with unknown effect, on EWSR1 by phosphorylation at Thr79. PMID 19076070
22. [this protein] acts, with unknown effect, on RPTOR by phosphorylation at Ser863, Ser771; target in mTORC1. PMID 21757713
23. [this protein] acts, with unknown effect, on mTORC1 (complex) by phosphorylation. PMID 21757713
24. [this protein] increases the expression of HBA1 by transcriptional regulation (indirect). PMID 20162623
25. [this protein] increases the expression of HBB by transcriptional regulation (indirect). PMID 20162623

Regulator: MAPK11
Identifier: Q15759
Protein name: Mitogen-activated protein kinase 11